Pathway: L-arginine biosynthesis
Organism: Citrullus lanatus (Watermelon) (Citrullus vulgaris)

Class: Amino-acid biosynthesis

Sub-pathway: L-ornithine and N-acetyl-L-glutamate from L-glutamate and N(2)-acetyl-L-ornithine (cyclic)
Step 1 of 1: Arginine biosynthesis bifunctional protein ArgJ, chloroplastic, UniProt Q3C251, EC 2.3.1.35, 2.3.1.1
  N(2)-acetyl-L-ornithine + L-glutamate = N-acetyl-L-glutamate + L-ornithine [RHEA:15349]
  L-glutamate + acetyl-CoA = N-acetyl-L-glutamate + CoA + H(+) [RHEA:24292]
  Location: Plastid, chloroplast
  Evidence for the pathway: by sequence model

Sub-pathway: N(2)-acetyl-L-ornithine from L-glutamate
Step 1 of 4: Arginine biosynthesis bifunctional protein ArgJ, chloroplastic, UniProt Q3C251, EC 2.3.1.35, 2.3.1.1
  N(2)-acetyl-L-ornithine + L-glutamate = N-acetyl-L-glutamate + L-ornithine [RHEA:15349]
  L-glutamate + acetyl-CoA = N-acetyl-L-glutamate + CoA + H(+) [RHEA:24292]
  Location: Plastid, chloroplast
  Evidence for the pathway: by sequence model
